# EfhP (efhP, PA4107)

Organism: Pseudomonas aeruginosa PAO1
Location: Unknown
General function: cellular calcium ion homeostasis, cellular response to calcium ion
Specific function: calcium ion binding

## Gene Ontology
Function: calcium ion binding
Process: cellular calcium ion homeostasis; cellular response to calcium ion